Possible Homo sapiens genes, matched automatically to the figure's text: TNFRSF1B, TNFRSF1A, TNF, CARD14, RELA, REL

Caption: The TNF-α/TNFRSF1A,B/NF-KB signaling pathway. TNF-α is a pro-inflammatory cytokine synthesized by various cell lineages, mainly macrophages, dendritic cells, keratinocytes as well as various T cell types. It exerts its functions through binding to type 1 (TNFR1) and 2 (TNFR2) cell membrane receptors. TNFR2 (TNFRSF1B) shows higher affinity for TNF-α. NF-κB is a dimer made up of Rel family proteins (p50, p52, Rel A/p65, cRel, and Rel B), the p50/p65 heterodimer being the most common. In the absence of TNF-α stimulation, the activity of NF-κB is regulated at cytoplasmic level by an inhibitory complex of proteins called IKB or Kappa Beta inhibitors (IkB alpha, beta, and epsilon) that regulate its function by blocking its translocation to the nucleus. The binding of TNF-α to its receptors triggers the activation of the inhibitor kinases of NF-κB or “IKK complex” consisting of IKK-alpha, IKK-beta and IKK-gamma or NEMO. The characteristic event is the phosphorylation of IKB-alpha by the IKKa/b complex, inducing its ubiquitination and degradation by the proteasome; and thus, allowing the release of NF-κB. Once in the nucleus, NF-κB meets another inhibitory protein called IKBZ. Likewise, IKBZ can act as a transcription factor regulated by IL-17A, IL-1beta, and to a lesser extent, by TNF-α. In turn, IKBZ plays an important role in the development and expansion of Th17 lineages. Finally, CARD14 activates NF-κB by partially known mechanisms (see text for more details), although some authors suggest that CARD14 would activate the IKK complex, consequently regulating the activity of NF-κB, leading to an increase in its transcriptional activity. TNF-α: tumor necrosis factor-alpha. TNFR1 (TNFRSF1A): TNF-α type 1 receptor. TNFR2 (TNFRSF1B): TNF-α type 2 receptor. NF-κB: nuclear factor of kappa light chain enhancer of activated B cells. IKB: kappa-beta inhibitors. IKK: inhibitor kinases of NF-κB. IKBZ: z-inhibitor protein of NF-κB. IL: interleukin. Th: T-helper. CARD14: caspase recruitment domain family member 14.
Paper: Genetic Variants of the NF-κB Pathway: Unraveling the Genetic Architecture of Psoriatic Disease. Rubén Queiro, et al. Int J Mol Sci. 2021 Dec;22(23):13004. PMC8657577, F1
Pathway figure: Genetic Variants of the NFKB Pathway: Unraveling the Genetic Architecture of Psoriatic Disease
